Epoprostenol Action Pathway (SMP0126492)

Organism: Homo sapiens
Category: Metabolite Pathway / Drug Action

Description
Epoprostenol is a platelet aggregator inhibitor also known under the brand name of Flolan and Veletri, used to manage hypertension in patients with heart failure. It is synthesized from prostaglandin endoperoxides in human vascular tissue. Once administered intravenously, it travels directly through the bloodstream acting on platelet receptors P2Y purinoreceptor 12, causing adenylate cyclase to produce cAMP further inhibiting platelet activation. It prevents coagulation as cAMP acts on a calcium transporter decreasing intracellular calcium levels that are needed for thromboxane A2 binding. It is metabolized to 2 metabolites and eliminated via the urine.

Proteins
P2Y purinoceptor 12 (P2RY12, Q9H244); Adenylate cyclase

Genes in the diagram
ADCY10

Compounds and other labels in the diagram
Activation; Adenosine diphosphate; Calcium; Magnesium; Prostaglandin I2; Protein

References
PMID 31661174, PMID 34707962, PMID 25312243, PMID 11196645, PMID 11104774, PMID 11502873, PMID 11423534, PMID 11932268, PMID 12609998, PMID 11230166, PMID 14702039, PMID 12853948